Hypoxia regulates CSCs with HIF-1 as the core
Role of hypoxia inducible factor-1 in cancer stem cells. Qi Zhang, et al. Mol Med Rep. 2021 Jan;23(1):17. PMC7673349, F2

Hypoxia regulates CSCs with HIF-1 as the core. HIF-1α and HIF-1β form a heterodimer and bind to HRE on the target genes to activate transcription, which can be suppressed by acriflavine, a HIF-1α inhibitor. This chart attempts to show the role and regulation of HIF-1 in CSCs from multiple directions, including epigenetic modification, signaling pathway, non-coding RNA, stem cell marker, immunity and metabolic reprogramming. CSCs, cancer stem cells; HIF-1, hypoxia inducible factor-1; SUMO, small ubiquitin-like modifier; Ub, ubiquitination; P, phosphorylation; Met, methylation; HRE, hypoxic response element; OXPHOS, oxidative phosphorylation; CBP, CREB binding protein; NK, natural killer; Klf4, Krüppel-like factor 4; ALDH1A1, 4-trimethylaminobutyraldehyde dehydrogenase; SHH, Sonic Hedgehog.

Automatic matches of the figure's words to Homo sapiens gene names (unchecked): SHH, ALDH1A1, CD44, SOX2, CD47, NANOG
Automatic matches of the figure's words to Mus musculus gene names (unchecked): Hif1a, Shh, Aldh1a1, Cd44, Sox2, Cd47, Kif4, Nanog
